Reaction: 7 NADP(+) (MNXM5) + 2-O-(3'-hydroxy)phytanyl-3-O-phytanyl-sn-glycero-l-phosphoserine (MNXM91071) = 7 NADPH (MNXM738702) + 2-O-(3'-hydroxy)geranyl-3-O-geranyl-sn-glyceroserine (MNXM91920)
Not balanced or not checked.
Compounds:
- NADP(+) (MNXM5; chebi:58349), C21H25N7O17P3, charge -3, SMILES NC(=O)C1=CC=C[N+]([C@@H]2O[C@H](COP(=O)([O-])OP(=O)([O-])OC[C@H]3O[C@@H](N4C=NC5=C4N=CN=C5N)[C@H](OP(=O)([O-])[O-])[C@@H]3O)[C@@H](O)[C@H]2O)=C1
- 2-O-(3'-hydroxy)phytanyl-3-O-phytanyl-sn-glycero-l-phosphoserine (MNXM91071; biggM:3hdpgps)
- NADPH (MNXM738702; chebi:57783), C21H26N7O17P3, charge -4, SMILES NC(=O)C1=CN([C@@H]2O[C@H](COP(=O)([O-])OP(=O)([O-])OC[C@H]3O[C@@H](N4C=NC5=C4N=CN=C5N)[C@H](OP(=O)([O-])[O-])[C@@H]3O)[C@@H](O)[C@H]2O)C=CC1
- 2-O-(3'-hydroxy)geranyl-3-O-geranyl-sn-glyceroserine (MNXM91920; biggM:3hdgggps)

The same reaction in each source database:
- BiGG: 7 Nicotinamide adenine dinucleotide phosphate + 2-O-(3'-hydroxy)phytanyl-3-O-phytanyl-sn-glycero-l-phosphoserine = 7 H+ + 7 Nicotinamide adenine dinucleotide phosphate - reduced + 2-O-(3'-hydroxy)geranyl-3-O-geranyl-sn-glyceroserine
- ModelSEED: 7 NADPH + 7 H+ + 2-O-(3'-hydroxy)geranyl-3-O-geranyl-sn-glyceroserine = 7 NADP + 2-O-(3'-hydroxy)phytanyl-3-O-phytanyl-sn-glycero-l-phosphoserine

Names: hydroxyarchaetidylserine hydrogenase; HATSH

Source identifiers: BiGG HATSH, ModelSEED rxn10556
MetaNetX MNXR100563
